NPY (Homo sapiens): relations recorded in Comparative Toxicogenomics Database
Gene-to-gene relations here were derived automatically, often by joining two papers through a shared chemical. They need not mean that one gene acts on the other.

NPY has its expression controlled by APOE [PMID 31472362]; NOG [PMID 27188386].
NPY is affected by Arsenic Trioxide [PMID 11027660]; Resveratrol [PMID 23557933]; Vanadium [PMID 19000753]; aflatoxin B1 [PMID 27153756]; all-trans-retinoic acid [PMID 23724009]; arsenite(3-) [PMID 23974009]; belinostat [PMID 26272509, 27188386]; benzo[a]pyrene [PMID 27901495]; cadmium atom [PMID 21694771]; cortisol [PMID 7955553]; cytarabine [PMID 21198554]; dorsomorphin [PMID 27188386]; entinostat [PMID 27188386]; guanethidine [PMID 2455193, 15003356]; limonene [PMID 22757684]; linalool [PMID 22757684]; mercury dibromide [PMID 27188386]; orlistat [PMID 15962606]; panobinostat [PMID 26272509, 27188386]; phenylmercury acetate [PMID 26272509, 27188386]; progesterone [PMID 18070364]; silicon dioxide [PMID 25895662]; trichostatin A [PMID 24935251, 26272509, 27188386]; triclosan [PMID 30510588]; valproic acid [PMID 23179753, 24383497, 24896083, 25979313, 26272509, 27188386].
NPY is affected by vorinostat [PMID 26272509, 27188386].